E3 ubiquitin ligase: Trim56 (tripartite motif-containing 56)
Species: Mus musculus
Database: UbiBrowser, known E3 ligase substrates
Description: E3 family: RING

Substrates (1):
- Sting1 (stimulator of interferon response cGAMP interactor 1): PMID 22199232
